MNXR168997: reaction in the MetaNetX namespace

Reaction: N-hexacosanoylglycine (MNXM158541) + H2O (WATER) = hexacosanoate (MNXM1833) + glycine (MNXM29)
Mass and charge balanced.
Compounds:
- N-hexacosanoylglycine (MNXM158541; chebi:87414), C28H54NO3, charge -1, SMILES CCCCCCCCCCCCCCCCCCCCCCCCCC(=O)NCC(=O)[O-]
- H2O (WATER; mnx:WATER), H2O, charge 0, SMILES [H]O[H]
- hexacosanoate (MNXM1833; chebi:31013), C26H51O2, charge -1, SMILES CCCCCCCCCCCCCCCCCCCCCCCCCC(=O)[O-]
- glycine (MNXM29; chebi:57305), C2H5NO2, charge 0, SMILES [NH3+]CC(=O)[O-]

The same reaction in each source database:
- Rhea 47124: hexacosanoate + glycine = N-hexacosanoylglycine + H2O
